Organism: Acetivibrio thermocellus (strain ATCC 27405 / DSM 1237 / JCM 9322 / NBRC 103400 / NCIMB 10682 / NRRL B-4536 / VPI 7372) (Clostridium thermocellum)

Member: 7-cyano-7-deazaguanine synthase, gene queC (Cthe_3105), UniProt A3DK21, EC 6.3.4.20
  7-carboxy-7-carbaguanine + NH4(+) + 2 ATP => 7-cyano-7-carbaguanine + 2 AMP + 2 diphosphate + 2 H(+) [RHEA:27982]
  7-carboxy-7-carbaguanine + ATP + H(+) => 7-carboxyadenylyl-7-carbaguanine + diphosphate [RHEA:85175]
  7-carboxyadenylyl-7-carbaguanine + NH4(+) => 7-amido-7-carbaguanine + AMP + 2 H(+) [RHEA:85179]
  7-amido-7-carbaguanine + ATP => 7-iminomethyladenylyl-7-carbaguanine + diphosphate [RHEA:85183]
  7-iminomethyladenylyl-7-carbaguanine => 7-cyano-7-carbaguanine + AMP + H(+) [RHEA:85187]
  Cofactors: Zn(2+)
  Function: Catalyzes the ATP-dependent conversion of 7-carboxy-7-deazaguanine (CDG) to 7-cyano-7-deazaguanine (preQ(0)).
  Evidence for the pathway: by sequence model

Pathway: 7-cyano-7-deazaguanine biosynthesis (purine metabolism) in Acetivibrio thermocellus (strain ATCC 27405 / DSM 1237 / JCM 9322 / NBRC 103400 / NCIMB 10682 / NRRL B-4536 / VPI 7372) (Clostridium thermocellum).
